MNXR100681: Heme oxygenase 1

Reaction: Fe(2+) + biliverdin IXalpha + 3 NADP(+) + CO + 3 H2O = 5 H(+) + heme b + 3 O2 + 3 NADPH
Mass and charge balanced.
Compounds:
- Fe(2+) (MNXM1370983; chebi:29033), Fe, charge 2, SMILES [Fe+2]
- biliverdin IXalpha (MNXM416; chebi:57991), C33H32N4O6, charge -2, SMILES C=CC1=C(C)/C(=C/C2=N/C(=C\C3=C(CCC(=O)[O-])C(C)=C(/C=C4\NC(=O)C(C)=C4C=C)N3)C(CCC(=O)[O-])=C2C)NC1=O
- NADP(+) (MNXM5; chebi:58349), C21H25N7O17P3, charge -3, SMILES NC(=O)C1=CC=C[N+]([C@@H]2O[C@H](COP(=O)([O-])OP(=O)([O-])OC[C@H]3O[C@@H](N4C=NC5=C4N=CN=C5N)[C@H](OP(=O)([O-])[O-])[C@@H]3O)[C@@H](O)[C@H]2O)=C1
- CO (MNXM726637; chebi:17245), CO, charge 0, SMILES [C-]#[O+]
- H2O (WATER; mnx:WATER), H2O, charge 0, SMILES [H]O[H]
- H(+) (MNXM1; mnx:PROTON), H, charge 1, SMILES [H+]
- heme b (MNXM249; chebi:60344), C34H30FeN4O4, charge -2, SMILES C=CC1=C(C)C2=CC3=C(C=C)C(C)=C4C=C5C(C)=C(CCC(=O)[O-])C6=[N+]5[Fe-2]5(N7C(=CC1=[N+]25)C(C)=C(CCC(=O)[O-])C7=C6)N43
- O2 (MNXM735438; chebi:15379), O2, charge 0, SMILES O=O
- NADPH (MNXM738702; chebi:57783), C21H26N7O17P3, charge -4, SMILES NC(=O)C1=CN([C@@H]2O[C@H](COP(=O)([O-])OP(=O)([O-])OC[C@H]3O[C@@H](N4C=NC5=C4N=CN=C5N)[C@H](OP(=O)([O-])[O-])[C@@H]3O)[C@@H](O)[C@H]2O)C=CC1
EC numbers: 1.14.14.18 (heme oxygenase (biliverdin-producing)); 1.14.99.3 (Transferred entry: 1.14.14.18)

The same reaction in each source database:
- BiGG HOXG (Heme oxygenase 1): Fe2+ mitochondria + 3 H2O H2O + 3 Nicotinamide adenine dinucleotide phosphate + Carbon monoxide + Biliverdin cytosol = 5 H+ + 3 Nicotinamide adenine dinucleotide phosphate - reduced + 3 O2 O2 + Protoheme C34H30FeN4O4
- BiGG HOXG_1 (Heme oxygenase): Biliverdin cytosol + Carbon monoxide + Fe2+ mitochondria + 3 H2O H2O + 3 Nicotinamide adenine dinucleotide phosphate = 3 H+ + 3 Nicotinamide adenine dinucleotide phosphate - reduced + 3 O2 O2 + Protoheme C34H30FeN4O4
- SABIO-RK 13063: 3 NADPH + 3 O2 + Heme = 3 H2O + 3 NADP+ + Fe2+ + Carbon monoxide + Biliverdin
